# inositol-polyphosphate multikinase
KEGG ortholog K00915
Symbol: IPMK, IPK2
EC: 2.7.1.140, 2.7.1.151

Reactions catalysed:
  ATP + 1D-myo-Inositol 1,3,4,6-tetrakisphosphate <=> ADP + 1D-myo-Inositol 1,3,4,5,6-pentakisphosphate (R03478)
  ATP + D-myo-Inositol 1,4,5-trisphosphate <=> ADP + 1D-myo-Inositol 1,4,5,6-tetrakisphosphate (R05800)
  ATP + 1D-myo-Inositol 1,4,5,6-tetrakisphosphate <=> ADP + 1D-myo-Inositol 1,3,4,5,6-pentakisphosphate (R05801)
  2 ATP + D-myo-Inositol 1,4,5-trisphosphate <=> 2 ADP + 1D-myo-Inositol 1,3,4,5,6-pentakisphosphate (R10065)
  ATP + 1D-myo-Inositol 1,3,4,5-tetrakisphosphate <=> ADP + 1D-myo-Inositol 1,3,4,5,6-pentakisphosphate (R10953)

Pathways:
  Inositol phosphate metabolism (map00562)
  Metabolic pathways (map01100)
  Phosphatidylinositol signaling system (map04070)
  Autophagy - yeast (map04138)

Modules:
  Inositol phosphate metabolism, Ins(1,3,4)P3 => phytate (M00132)

Functional classification:
  Enzymes > 2. Transferases > 2.7  Transferring phosphorus-containing groups > 2.7.1  Phosphotransferases with an alcohol group as acceptor > 2.7.1.140  inositol-tetrakisphosphate 5-kinase
  Enzymes > 2. Transferases > 2.7  Transferring phosphorus-containing groups > 2.7.1  Phosphotransferases with an alcohol group as acceptor > 2.7.1.151  inositol-polyphosphate multikinase

Genes in model organisms:
  Homo sapiens (human): IPMK
  Mus musculus (house mouse): Ipmk
  Drosophila melanogaster (fruit fly): Ipk2
  Caenorhabditis elegans (nematode): ipmk-1
  Saccharomyces cerevisiae (budding yeast): ARG82
  Arabidopsis thaliana (thale cress): IPK2a, IPK2BETA
  Rattus norvegicus (rat): Ipmk
  Danio rerio (zebrafish): ipmka, ipmkb
  Schizosaccharomyces pombe (fission yeast): arg82
  Oryza sativa japonica (Japanese rice): IPK2

Cross-references:
  GO: 0047326 0000823 0000824 0000825

References:
  Stevenson-Paulik J et al. Molecular and biochemical characterization of two plant inositol polyphosphate 6-/3-/5-kinases. J Biol Chem 277:42711-8 (2002) doi:10.1074/jbc.M209112200
  Verbsky JW et al. The pathway for the production of inositol hexakisphosphate in human cells. J Biol Chem 280:1911-20 (2005) doi:10.1074/jbc.M411528200
